A drug

Properties:
- Component: Natural aluminum silicate, Silicon dioxide

Efficacy:
- Diuretic

The drug described above: Aluminum silicate hydrate with silicon dioxide (JP19)
KEGG drug D06895
Also called: Hydrated halloysite; Talcum crystallinum; Kasseki

Classification:
- Therapeutic category of drugs in Japan > 5  Crude drugs and Chinese medicine formulations > 51  Crude drugs > 510  Crude drugs > 5100  Crude drugs
- Risk category of Japanese OTC drugs > Second-class OTC drugs > Crude drugs > Talcum crystallinum
- Risk category of Japanese OTC drugs > Third-class OTC drugs > Crude drugs > Talcum crystallinum
- Traditional Chinese Medicine in Japan > Crude drugs > Drugs for dampness > Diuretic drugs
- Crude drugs > Others > Minerals
- Drugs listed in the Japanese Pharmacopoeia > Crude drugs

Comment:
- Clay mineral comprised of natural hydrated aluminium silicate and silicon dioxide; Standards for non-pharmacopoeial crude drugs
- Therapeutic category: 5100
- Product: D06895<JP>

Cross-references:
- PubChem: 51091237
